Organism: Listeria monocytogenes serotype 4b (strain F2365)

Sub-pathway: carbamoyl phosphate from L-arginine
Step 1 of 2: Arginine deiminase, gene arcA (LMOf2365_0052), UniProt Q725C1, EC 3.5.3.6
  L-arginine + H2O = L-citrulline + NH4(+) [RHEA:19597]
  Location: Cytoplasm
  Evidence for the pathway: by sequence model

Pathway: L-arginine degradation via ADI pathway (amino-acid degradation) in Listeria monocytogenes serotype 4b (strain F2365).
